MNXR183736: reaction in the MetaNetX namespace

Reaction: (2S)-liquiritigenin + Reduced flavin + O2 = Flavin + 2-hydroxyliquiritigenin + H2O
Not balanced or not checked.
Compounds:
- (2S)-liquiritigenin (MNXM1370925; chebi:28777), C15H12O4, charge 0, SMILES O=C1C[C@@H](C2=CC=C(O)C=C2)OC2=C1C=CC(O)=C2
- Reduced flavin (MNXM728242; seedM:cpd21035), C12H11N4O2*, charge 0, SMILES [*]N1C2=CC(C)=C(C)C=C2NC2C(=O)NC(=O)N=C21
- O2 (MNXM735438; chebi:15379), O2, charge 0, SMILES O=O
- Flavin (MNXM729101; seedM:cpd11630), C12H9N4O2*, charge 0, SMILES [*]N1C2=CC(C)=C(C)C=C2N=C2C(=O)NC(=O)N=C21
- 2-hydroxyliquiritigenin (MNXM819040; chebi:194096), C15H12O5, charge 0, SMILES O=C1CC(O)(C2=CC=C(O)C=C2)OC2=C1C=CC(O)=C2
- H2O (WATER; mnx:WATER), H2O, charge 0, SMILES [H]O[H]

The same reaction in each source database:
- ModelSEED rxn40910: O2 + Liquiritigenin + Reduced flavin = H2O + H+ + Flavin + 2-hydroxyliquiritigenin
